One subsystem of iECDH1ME8569_1439, a genome-scale metabolic model of Escherichia coli DH1: 22 reactions and 24 genes.
The model file names no subsystems; reactions are grouped by the subsystem or pathway that their identifiers have in BiGG, VMH, KEGG or MetaCyc, so a group may be only a fragment of its pathway.

1. Alanyl-tRNA synthetase, EC 6.1.1.7
   L-Alanine + ATP + TRNA(Ala) => L-Alanyl-tRNA(Ala) + AMP + Diphosphate  (cytosol)
   Genes: alaS

2. Arginyl-tRNA synthetase, EC 6.1.1.19
   L-Arginine + ATP + TRNA(Arg) => AMP + L-Arginyl-tRNA(Arg) + Diphosphate  (cytosol)
   Genes: argS

3. Asparaginyl-tRNA synthetase, EC 6.1.1.22
   L-Asparagine + ATP + TRNA Asn => AMP + L-Asparaginyl-tRNA(Asn) + Diphosphate  (cytosol)
   Genes: asnS

4. Aspartyl-tRNA synthetase, EC 6.1.1.12, 6.1.1.23
   L-Aspartate + ATP + TRNA(Asp) => AMP + L-Aspartyl-tRNA(Asp) + Diphosphate  (cytosol)
   Genes: aspS

5. Cysteinyl-tRNA synthetase, EC 6.1.1.16, 6.1.1.15
   ATP + L-Cysteine + TRNA(Cys) => AMP + L-Cysteinyl-tRNA(Cys) + Diphosphate  (cytosol)
   Genes: cysS

6. Glutaminyl-tRNA synthetase, EC 6.1.1.18
   ATP + L-Glutamine + TRNA(Gln) => AMP + L-Glutaminyl-tRNA(Gln) + Diphosphate  (cytosol)
   Genes: glnS

7. Glycyl-tRNA synthetase, EC 6.1.1.14
   ATP + Glycine + TRNA(Gly) => AMP + Glycyl-tRNA(Gly) + Diphosphate  (cytosol)
   Genes: glyS and glyQ

8. Histidyl-tRNA synthetase, EC 6.1.1.21
   ATP + L-Histidine + TRNA(His) => AMP + L-Histidyl-tRNA(His) + Diphosphate  (cytosol)
   Genes: hisS

9. Isoleucyl-tRNA synthetase, EC 6.1.1.5
   ATP + L-Isoleucine + TRNA(Ile) => AMP + L-Isoleucyl-tRNA(Ile) + Diphosphate  (cytosol)
   Genes: ileS

10. Leucyl-tRNA synthetase, EC 6.1.1.4
   ATP + L-Leucine + TRNA(Leu) => AMP + L-Leucyl-tRNA(Leu) + Diphosphate  (cytosol)
   Genes: leuS

11. Lysyl-tRNA synthetase, EC 6.1.1.6
   ATP + L-Lysine + TRNA(Lys) => AMP + L-Lysine-tRNA (Lys) + Diphosphate  (cytosol)
   Genes: lysU or lysS

12. Methionyl-tRNA synthetase, EC 6.1.1.10
   ATP + L-Methionine + TRNA(Met) => AMP + L-Methionyl-tRNA (Met) + Diphosphate  (cytosol)
   Genes: metG

13. Methionyl-tRNA formyltransferase, EC 2.1.2.9
   10-Formyltetrahydrofolate + L-Methionyl-tRNA (Met) => N-Formylmethionyl-tRNA + H+ + 5,6,7,8-Tetrahydrofolate  (cytosol)
   Genes: fmt

14. Phenylalanyl-tRNA synthetase, EC 6.1.1.20
   ATP + L-Phenylalanine + TRNA(Phe) => AMP + L-Phenylalanyl-tRNA(Phe) + Diphosphate  (cytosol)
   Genes: pheT and pheS

15. Prolyl-tRNA synthetase, EC 6.1.1.15
   ATP + L-Proline + TRNA(Pro) => AMP + Diphosphate + L-Prolyl-tRNA(Pro)  (cytosol)
   Genes: proS

16. Seryl-tRNA synthetase, EC 6.1.1.11
   ATP + L-Serine + TRNA(Ser) => AMP + Diphosphate + L-Seryl-tRNA(Ser)  (cytosol)
   Genes: serS

17. Seryl-tRNA synthetase (selenocystein), EC 6.1.1.11
   ATP + L-Serine + TRNA(SeCys) => AMP + Diphosphate + L-Seryl-tRNA(Sec)  (cytosol)
   Genes: serS

18. Selenocysteine synthase, EC 2.9.1.1
   Selenophosphate + L-Seryl-tRNA(Sec) => H+ + Phosphate + L-Selenocysteinyl-tRNA(Sec)  (cytosol)
   Genes: selA

19. Threonyl-tRNA synthetase, EC 6.1.1.3
   ATP + L-Threonine + TRNA(Thr) => AMP + Diphosphate + L-Threonyl-tRNA(Thr)  (cytosol)
   Genes: thrS

20. Tryptophanyl-tRNA synthetase, EC 6.1.1.2
   ATP + TRNA(Trp) + L-Tryptophan => AMP + Diphosphate + L-Tryptophanyl-tRNA(Trp)  (cytosol)
   Genes: trpS

21. Tyrosyl-tRNA synthetase, EC 6.1.1.1
   ATP + TRNA(Tyr) + L-Tyrosine => AMP + Diphosphate + L-Tyrosyl-tRNA(Tyr)  (cytosol)
   Genes: tyrS

22. Valyl-tRNA synthetase, EC 6.1.1.9
   ATP + TRNA(Val) + L-Valine => AMP + Diphosphate + L-Valyl-tRNA(Val)  (cytosol)
   Genes: valS

Subsystem: tRNA charging